MNXR113853: tRNAPhe 7-(3-amino-3-carboxypropyl)wyosine37,2-oxoglutarate:oxygen oxidoreductase (2-hydroxylating)

Reaction: 2-oxoglutarate (MNXM1368744) + 7-[(3S)-(3-Amino-3-carboxypropyl)]wyosine in tRNA(Phe) (MNXM147391) + O2 (MNXM735438) = CO2 (MNXM13) + 7-(2-Hydroxy-3-amino-3-carboxypropyl)wyosine in tRNA(Phe) (MNXM148682) + succinate (MNXM25)
Mass and charge balanced.
EC numbers: 1.14.11.42 (tRNA(Phe) (7-(3-amino-3-carboxypropyl)wyosine(37)-C(2))-hydroxylase)

The same reaction in each source database:
- KEGG R10522 (tRNAPhe 7-(3-amino-3-carboxypropyl)wyosine37,2-oxoglutarate:oxygen oxidoreductase (2-hydroxylating)): 7-[(3S)-(3-Amino-3-carboxypropyl)]wyosine in tRNA(Phe) + 2-Oxoglutarate + Oxygen <=> 7-(2-Hydroxy-3-amino-3-carboxypropyl)wyosine in tRNA(Phe) + Succinate + CO2
